Pathway figure: The molecular interactions and signaling pathways involved in the association between TSC and renal angiomyolipomas development (by Figdraw)
Paper: The role and mechanism of TSC in kidney diseases: a literature review. Qiulin Luo, et al. BMC Nephrol. 2025;26(NA). PMC12210502, F8
Automatic matches of the figure's words to Homo sapiens gene names (unchecked): TSC1, TSC2, MITF, AN

Caption: Schematic illustration of the molecular interactions and signaling pathways involved in the association between TSC and renal angiomyolipomas development (by Figdraw). In patients with TSC1 mutations, RAML usually occurs at a later age with relatively small lesion size and growth potential, whereas patients with TSC2 mutations are predisposed to develop RAML at an earlier age and have a higher probability of bleeding and hematuria complications. Studies suggest that human proximal renal tubular epithelial cells may be the origin of RAML. Interestingly, reduced expression of MITF negatively regulates RAML development by inhibiting cell growth, invasion, and migration. It can act by regulating CyR61, which suggests that CyR61 is a novel target for MITF to regulate RAML progression, and both MITF and CyR61 are expected to be potential targets for future clinical treatment of RAML. TSC1/2: Tuberous sclerosis complex 1/2; RAML: Renal angiomyolipomas; MITF: Microphthalmia transcription factors; CyR61: Cysteine-Rich Angiogenic Protein 61
